A KEGG ortholog group

Name of this ortholog: ORC ubiquitin ligase 1
KEGG ortholog K24091
Symbol: OBI1
EC: 2.3.2.27

## Genes in model organisms
* Homo sapiens (human): OBI1
* Mus musculus (house mouse): Obi1
* Rattus norvegicus (rat): Obi1
